A biochemical reaction

Equation
beta-D-Glucose + NADP+ <=> D-Glucono-1,5-lactone + NADPH + H+

Compounds
NADPH (C00005, C21H30N7O17P3)
NADP+ (C00006, C21H29N7O17P3)
H+ (C00080, H)
D-Glucono-1,5-lactone (C00198, C6H10O6)
beta-D-Glucose (C00221, C6H12O6)

Substrate-product pairs
NADPH / NADP+ (RC00001)
D-Glucono-1,5-lactone / beta-D-Glucose (RC00066)

Pathways
Pentose phosphate pathway (map00030)
Metabolic pathways (map01100)
Microbial metabolism in diverse environments (map01120)
Carbon metabolism (map01200)

Name of this reaction: beta-D-glucose:NADP+ 1-oxoreductase
KEGG reaction R01521

Enzymes
glucose 1-dehydrogenase [NAD(P)+] (EC 1.1.1.47)

Orthologs
glucose 1-dehydrogenase (gdh, K00034)

Comment
NAD+ (see R01520)
